ENAM
Organism: Homo sapiens
Identifier: Q9NRM1
Protein name: Enamelin

Regulation collected from pathway and interaction resources:
1. CTNNB1 (Catenin beta-1) induces transcription of ENAM [Pavlidis2021; PMID 20599763]
2. LEF1 (Lymphoid enhancer-binding factor 1) induces transcription of ENAM [ExTRI, NTNU.Curated, Pavlidis2021; PMID 20599763]

Intercellular roles and location: ecm, extracellular, intracellular, ligand, secreted, transmembrane